MNXR149570: dTDP-3-amino-3,4,6-trideoxy-D-glucose:2-oxoglutarate aminotransferase

Reaction: dTDP-3-oxo-4,6-dideoxy-D-glucose + L-glutamate = 2-oxoglutarate + dTDP-3-amino-3,4,6-trideoxy-D-glucose
Not balanced or not checked.
Compounds:
- dTDP-3-oxo-4,6-dideoxy-D-glucose (MNXM1101298; seedM:cpd08707)
- L-glutamate (MNXM741173; chebi:29985), C5H8NO4, charge -1, SMILES [NH3+][C@@H](CCC(=O)[O-])C(=O)[O-]
- 2-oxoglutarate (MNXM1368744; chebi:16810), C5H4O5, charge -2, SMILES O=C([O-])CCC(=O)C(=O)[O-]
- dTDP-3-amino-3,4,6-trideoxy-D-glucose (MNXM734117; seedM:cpd08708)
EC numbers: 2.6.1.-

The same reaction in each source database:
- ModelSEED rxn04288 (dTDP-3-amino-3,4,6-trideoxy-D-glucose:2-oxoglutarate aminotransferase; R06426): L-Glutamate + dTDP-3-oxo-4,6-dideoxy-D-glucose = 2-Oxoglutarate + dTDP-3-amino-3,4,6-trideoxy-D-glucose
